Pathway: siroheme biosynthesis
Organism: Psychrobacter arcticus (strain DSM 17307 / VKM B-2377 / 273-4)

Class: Porphyrin-containing compound metabolism

Sub-pathway: precorrin-2 from uroporphyrinogen III
Step 1 of 1: Siroheme synthase, gene cysG (Psyc_1065), UniProt Q4FSU1, EC 2.1.1.107, 1.3.1.76, 4.99.1.4
  uroporphyrinogen III + 2 S-adenosyl-L-methionine = precorrin-2 + 2 S-adenosyl-L-homocysteine + H(+) [RHEA:32459]
  precorrin-2 + NAD(+) = sirohydrochlorin + NADH + 2 H(+) [RHEA:15613]
  siroheme + 2 H(+) = sirohydrochlorin + Fe(2+) [RHEA:24360]
  Evidence for the pathway: by sequence model

Sub-pathway: sirohydrochlorin from precorrin-2
Step 1 of 1: Siroheme synthase, gene cysG (Psyc_1065), UniProt Q4FSU1, EC 2.1.1.107, 1.3.1.76, 4.99.1.4
  uroporphyrinogen III + 2 S-adenosyl-L-methionine = precorrin-2 + 2 S-adenosyl-L-homocysteine + H(+) [RHEA:32459]
  precorrin-2 + NAD(+) = sirohydrochlorin + NADH + 2 H(+) [RHEA:15613]
  siroheme + 2 H(+) = sirohydrochlorin + Fe(2+) [RHEA:24360]
  Function: Multifunctional enzyme that catalyzes the SAM-dependent methylations of uroporphyrinogen III at position C-2 and C-7 to form precorrin-2 via precorrin-1. Then it catalyzes the NAD-dependent ring dehydrogenation of precorrin-2 to yield sirohydrochlorin. Finally, it catalyzes the ferrochelation of sirohydrochlorin to yield siroheme.
  Evidence for the pathway: by sequence model

Sub-pathway: siroheme from sirohydrochlorin
Step 1 of 1: Siroheme synthase, gene cysG (Psyc_1065), UniProt Q4FSU1, EC 2.1.1.107, 1.3.1.76, 4.99.1.4
  uroporphyrinogen III + 2 S-adenosyl-L-methionine = precorrin-2 + 2 S-adenosyl-L-homocysteine + H(+) [RHEA:32459]
  precorrin-2 + NAD(+) = sirohydrochlorin + NADH + 2 H(+) [RHEA:15613]
  siroheme + 2 H(+) = sirohydrochlorin + Fe(2+) [RHEA:24360]
  Evidence for the pathway: by sequence model
